MNXR117208: RXN-11880.c

Reaction: bis(myo-inositol) 1,3'-phosphate (MNXM18842) + phosphate (MNXM9) = bis(1L-myo-inositol) 3,1'-phosphate 1-phosphate (MNXM5076) + H2O (WATER)
Mass and charge balanced.
EC numbers: 3.1.3.M14

The same reaction in each source database:
- MetaCyc RXN-11880: bis(1L-myo-inositol) 3,1'-phosphate 1-phosphate + H2O => bis(1L-myo-inositol)-1,3'-phosphate + phosphate
- ModelSEED rxn22209 (RXN-11880.c): H2O + Bis(1L-myo-inositol)-3,1'-phosphate 1-phosphate = Phosphate + DIP
